Automatic matches of the figure's words to Homo sapiens gene names (unchecked): CUL1, RBX1, CUL3, KEAP1, GSK3B, PRX, NQO1, CAT, MAFF, MAFG, MAFK
Automatic matches of the figure's words to Mus musculus gene names (unchecked): Cul1, pf, Rbx1, Cul3, Keap1, Prx, Nq1, Cat, 106821731, Maff, Mafg, Mafk

Caption: Mechanism of Nrf2 activation. Under normal physiological conditions, Nrf2 is sequestered in the cytoplasm by its physical interaction with Keap1 and is degraded by the ubiquitin-proteasome in the Keap1-dependent manner or the Keap1-independent manner (GSK-3β pathway). In the stress conditions, Keap1 is inactivated while Nrf2 is stabilized. The stabilized Nrf2 performs nuclear translocation and heterodimerizes with sMaf to activate target genes for cell protection through ARE. Nrf2 target genes include GPx, Trx, TrxR, Prx, HO−1, GST, NQO1, SOD, and CAT which defend lungs from further damages. Furthermore, Nrf2 also can be directly phosphorylated by GSK-3β, enabling its recognition by β-TRCP, which later marks Nrf2 for ubiquitination and degradation through the proteasome. However, PI3K/AKT signaling pathway can suppress GSK-3β by AKT-mediated phosphorylation and causing Nrf2 accumulation in the cytoplasm. The accumulation of Nrf2 further activates transcription of a number of cytoprotective genes and protection against pulmonary fibrosis.
Paper: The Role of Nrf2 in Pulmonary Fibrosis: Molecular Mechanisms and Treatment Approaches. Yu Wang, et al. Antioxidants (Basel). 2022 Sep;11(9):1685. PMC9495339, F3
Pathway figure: Nrf2 in Pulmonary Fibrosis: Molecular Mechanisms and Treatment Approaches
